Glycolysis in Salmonella typhi

Class: Carbohydrate degradation

Sub-pathway: D-glyceraldehyde 3-phosphate and glycerone phosphate from D-glucose
Step 2 of 4: Glucose-6-phosphate isomerase, gene pgi (STY4417), UniProt Q8Z1U7, EC 5.3.1.9
  alpha-D-glucose 6-phosphate = beta-D-fructose 6-phosphate [RHEA:11816]
  Location: Cytoplasm
  Evidence for the pathway: by sequence model
Step 3 of 4: ATP-dependent 6-phosphofructokinase, gene pfkA (STY3809), UniProt P65693, EC 2.7.1.11
  beta-D-fructose 6-phosphate + ATP = beta-D-fructose 1,6-bisphosphate + ADP + H(+) [RHEA:16109]
  Cofactors: Mg(2+)
  Regulation: Allosterically activated by ADP and other diphosphonucleosides, and allosterically inhibited by phosphoenolpyruvate.
  Location: Cytoplasm
  Evidence for the pathway: by sequence model

Sub-pathway: D-glyceraldehyde 3-phosphate from glycerone phosphate
Step 1 of 1: Triosephosphate isomerase, gene tpiA (STY3789), UniProt Q8Z2Y2, EC 5.3.1.1
  D-glyceraldehyde 3-phosphate = dihydroxyacetone phosphate [RHEA:18585]
  Location: Cytoplasm
  Evidence for the pathway: by sequence model

Sub-pathway: pyruvate from D-glyceraldehyde 3-phosphate
Step 1 of 5: Glyceraldehyde-3-phosphate dehydrogenase, gene gapA (STY1825), UniProt P0A1P1, EC 1.2.1.12
  D-glyceraldehyde 3-phosphate + phosphate + NAD(+) = (2R)-3-phospho-glyceroyl phosphate + NADH + H(+) [RHEA:10300]
  Location: Cytoplasm
  Function: Catalyzes the oxidative phosphorylation of glyceraldehyde 3-phosphate (G3P) to 1,3-bisphosphoglycerate (BPG) using the cofactor NAD. The first reaction step involves the formation of a hemiacetal intermediate between G3P and a cysteine residue, and this hemiacetal intermediate is then oxidized to a thioester, with concomitant reduction of NAD to NADH. The reduced NADH is then exchanged with the second NAD, and the thioester is attacked by a nucleophilic inorganic phosphate to produce BPG.
  Evidence for the pathway: curator inference
Step 2 of 5: Phosphoglycerate kinase, gene pgk (STY3227), UniProt P65703, EC 2.7.2.3
  (2R)-3-phosphoglycerate + ATP = (2R)-3-phospho-glyceroyl phosphate + ADP [RHEA:14801]
  Location: Cytoplasm
Step 3 of 5: 2,3-bisphosphoglycerate-dependent phosphoglycerate mutase, gene gpmA (STY0804), UniProt Q8Z8B2, EC 5.4.2.11
  (2R)-2-phosphoglycerate = (2R)-3-phosphoglycerate [RHEA:15901]
  Function: Catalyzes the interconversion of 2-phosphoglycerate and 3-phosphoglycerate.
  Evidence for the pathway: by sequence model
Step 3 of 5: Probable phosphoglycerate mutase GpmB, gene gpmB (STY4932), UniProt Q8Z0T4, EC 5.4.2.-
  (2R)-2-phosphoglycerate = (2R)-3-phosphoglycerate [RHEA:15901]
  Evidence for the pathway: by sequence model
Step 3 of 5: 2,3-bisphosphoglycerate-independent phosphoglycerate mutase, gene gpmI (STY4091), UniProt Q8Z2F0, EC 5.4.2.12
  (2R)-2-phosphoglycerate = (2R)-3-phosphoglycerate [RHEA:15901]
  Cofactors: Mn(2+)
  Function: Catalyzes the interconversion of 2-phosphoglycerate and 3-phosphoglycerate.
  Evidence for the pathway: by sequence model
Step 4 of 5: Enolase, gene eno (STY3081), UniProt P64077, EC 4.2.1.11
  (2R)-2-phosphoglycerate = phosphoenolpyruvate + H2O [RHEA:10164]
  Cofactors: Mg(2+)
  Location: Cytoplasm. Secreted. Cell surface
  Function: Catalyzes the reversible conversion of 2-phosphoglycerate (2-PG) into phosphoenolpyruvate (PEP). It is essential for the degradation of carbohydrates via glycolysis.
  Evidence for the pathway: by sequence model
Step 5 of 5: Pyruvate kinase I, gene pykF (STY1744), UniProt Q8Z6K2, EC 2.7.1.40
  pyruvate + ATP = phosphoenolpyruvate + ADP + H(+) [RHEA:18157]
  Cofactors: Mg(2+), K(+)
